# 1-Methylnicotinamide
KEGG compound C02918
Also called: N(1)-Methylnicotinamide

[Properties]
- Formula: C7H9N2O
- Exact mass: 137.0715
- Mol weight: 137.16

[Reactions]
- S-Adenosyl-L-methionine + Nicotinamide + H+ <=> S-Adenosyl-L-homocysteine + 1-Methylnicotinamide (R01269, EC 2.1.1.1)
- 1-Methylnicotinamide + Oxygen + H2O <=> N1-Methyl-4-pyridone-5-carboxamide + Hydrogen peroxide + H+ (R04085, EC 1.2.3.1)
- 1-Methylnicotinamide + Oxygen + H2O <=> N1-Methyl-2-pyridone-5-carboxamide + Hydrogen peroxide + H+ (R08408, EC 1.2.3.1)

[Pathways]
- Nicotinate and nicotinamide metabolism (map00760)
- Metabolic pathways (map01100)
- Bile secretion (map04976)

[Cross-references]
- CAS: 3106-60-3
- PubChem: 5841
- ChEBI: 16797
- PDB-CCD: 8GC[PDBj]
- J-GLOBAL: J66.624F
